a cis-vaccen-2-enoyl-[acp] (cpd28473) in ModelSEED biochemistry

formula C29H52N2O8PRS, charge -2; SMILES *[NH2+][C@@H](COP(=O)([O-])OCC(C)(C)[C@@H](O)C(=O)NCCC(=O)NCCSC(=O)/C=C/CCCCCCC/C=C\CCCCCC)C(*)=O

Synonyms: a ( 2-trans-11-cis)-octadeca-2,11-dienoyl-[acyl-carrier protein]; a (2-trans-11-cis)-octadeca-2,11-dienoyl-[acp]; a (2-trans-11-cis)-vaccen-2-enoyl-[acp]; a (2-trans-11-cis)-vaccen-2-enoyl-[acyl-carrier protein]; a (2E,11Z)-octadeca-2,11-dienoyl-[acp]; a (2E,11Z)-octadeca-2,11-dienoyl-[acyl-carrier protein]; cis-vaccen-2-enoyl-ACPs

MetaCyc cis-vaccen-2-enoyl-ACPs; BiGG t3c11vaceACP

Formed in:
- R-3-hydroxy-cis-vaccenoyl-ACPs <=> H2O + a cis-vaccen-2-enoyl-[acp] (rxn25662, EC 4.2.1.61)
- NAD + Cis-vaccenoyl-ACPs <=> NADH + H+ + a cis-vaccen-2-enoyl-[acp] (rxn37651, EC 1.3.1.9)
Consumed in:
- NADPH + H+ + a cis-vaccen-2-enoyl-[acp] <=> NADP + Cis-vaccenoyl-ACPs (rxn25663)